A compound

Properties
Formula: C6H5ClO4
Exact mass: 175.9876
Mol weight: 176.55

Reactions
this compound <=> 3-Chloro-cis,cis-muconate (R04259, EC 5.5.1.7)
this compound <=> cis-4-Carboxymethylenebut-2-en-4-olide + Hydrochloric acid (R04500)

Pathways
Chlorocyclohexane and chlorobenzene degradation (map00361)
Microbial metabolism in diverse environments (map01120)

Name of this compound: 2-Chloro-2,5-dihydro-5-oxofuran-2-acetate
KEGG compound C04522
Also called: 5-Chloro-2,5-dihydro-2-oxofuran-5-acetate; 2-Chloro-5-oxo-2,5-dihydrofuran-2-acetate; (2R)-2-Chloro-2,5-dihydro-5-oxofuran-2-acetate; (+)-4-Chloromuconolactone

Cross-references
PubChem: 7134
ChEBI: 17337
J-GLOBAL: J316.368G
